telomeres telomerase cellular aging and immortality

Organism: Homo sapiens
Source: BioCarta (as imported by the Pathway Interaction Database) telpathway

Steps (the source gives no order; links and order are inferred where one step's product is used by another):

Step 1.
Outputs: TERT
Takes place in: nucleus
Catalysed by: TERT transcription factors {active} | RNA POL II (POLR2A)
Inhibited by: p53/RB
Where:
  p53/RB = complex of RB (RB1), p53 (TP53)
Leads to: step 2

Step 2. Complex assembly
Equation: hTR RNA + TEP1 + TERT => TERT/TEP1/hTR RNA
Takes place in: nucleus
Where:
  TERT/TEP1/hTR RNA = complex of TEP1, TERT, hTR RNA
Leads to: step 3

Step 3.
Equation: TERT/TEP1/hTR RNA => TERT(+)/TEP1/hTR RNA
Takes place in: nucleus
Catalysed by: PKC-alpha (PRKCA) {active}
Where:
  TERT(+)/TEP1/hTR RNA = complex of TEP1, TERT {active}, hTR RNA
Leads to: step 4, step 5

Step 4.
Equation: TERT(+)/TEP1/hTR RNA => TERT/TEP1/hTR RNA
Takes place in: nucleus
Catalysed by: PP2A (PPP2R5D) {active}
Leads to: step 3

Step 5.
Equation: TERT(+)/TEP1/hTR RNA => TERT(+1)/TEP1/hTR RNA
Takes place in: nucleus
Catalysed by: AKT (AKT1) {active}
Where:
  TERT(+1)/TEP1/hTR RNA = complex of TERT {active}, TEP1, hTR RNA
Leads to: step 6

Step 6. Complex assembly
Equation: TERT(+1)/TEP1/hTR RNA => TERT(+1)/hTR RNA + TEP1
Takes place in: nucleus
Catalysed by: TNKS
Where:
  TERT(+1)/hTR RNA = complex of TERT {active}, hTR RNA
Leads to: step 2, step 7

Step 7. Complex assembly
Equation: TRF1 (TERF1) + KU + TERT(+1)/hTR RNA => TERT(+1)/hTR RNA/KU/TRF1
Takes place in: nucleus
Where:
  KU = complex of KU70 (XRCC6), KU80 (XRCC5)
  TERT(+1)/hTR RNA/KU/TRF1 = complex of TERT {active}, TRF1 (TERF1), KU70 (XRCC6), KU80 (XRCC5), hTR RNA
Leads to: step 8

Step 8. Complex assembly
Equation: TERT(+1)/hTR RNA/KU/TRF1 => TRF1 (TERF1) + TERT(+1)/hTR RNA/KU
Takes place in: nucleus
Catalysed by: TNKS
Where:
  TERT(+1)/hTR RNA/KU = complex of TERT {active}, KU70 (XRCC6), KU80 (XRCC5), hTR RNA
Leads to: step 7

Step 9.
Equation: TERT transcription factors => TERT transcription factors {active}
Takes place in: nucleus
Catalysed by: c-MYC

Step 10.
Equation: PKC-alpha (PRKCA) => PKC-alpha (PRKCA) {active}
Catalysed by: Teleocidin [nucleus]

Step 11.
Equation: PKC-alpha (PRKCA) => PKC-alpha (PRKCA) {active}
Catalysed by: Aplysiatoxin [nucleus]

Step 12.
Equation: TERT transcription factors => TERT transcription factors {active}
Takes place in: nucleus
Catalysed by: E6

Step 13.
Equation: TERT transcription factors => TERT transcription factors {active}
Takes place in: nucleus
Catalysed by: BCL-2 (BCL2)

Step 14.
Equation: PKC-alpha (PRKCA) => PKC-alpha (PRKCA) {active}
Catalysed by: mezerein [nucleus]

Step 15.
Equation: TERT transcription factors => TERT transcription factors {active}
Takes place in: nucleus
Catalysed by: v-K-ras (KRAS)

Step 16.
Equation: PKC-alpha (PRKCA) => PKC-alpha (PRKCA) {active}
Catalysed by: PMA [nucleus]

Step 17.
Equation: PKC-alpha (PRKCA) => PKC-alpha (PRKCA) {active}
Inhibited by: tamoxifen [nucleus]

Participating genes (15): AKT1, BCL2, KRAS, MYC, POLR2A, PPP2R5D, PRKCA, RB1, TEP1, TERF1, TERT, TNKS, TP53, XRCC5, XRCC6